MNXR117926: 2-propylphenol-3-monooxygenase

Reaction: NADH + H(+) + O2 + 2-propylphenol = 3-propylcatechol + NAD(+) + H2O
Mass and charge balanced.
EC numbers: 1.14.13; 1.14.13.-

The same reaction in each source database:
- MetaCyc RXN-13151 (2-propylphenol-3-monooxygenase): 2-propylphenol + dioxygen + NADH + H+ => 3-propylcatechol + H2O + NAD+
- Rhea 63524: 2-propylphenol + NADH + O2 + H(+) = 3-propylcatechol + NAD(+) + H2O
- ModelSEED rxn23424 (2-propylphenol-3-monooxygenase; RXN-13151.c): NADH + O2 + H+ + 1-(2-hydroxyphenyl)propane = H2O + NAD + 1,2-benzenediol, 3-propyl-
